Pathway: lipoprotein biosynthesis (diacylglyceryl transfer)
Organism: Streptococcus sanguinis (strain SK36)

Class: Protein modification

Member: Phosphatidylglycerol--prolipoprotein diacylglyceryl transferase, gene lgt (SSA_1546), UniProt A3CP32, EC 2.5.1.145
  L-cysteinyl-[prolipoprotein] + a 1,2-diacyl-sn-glycero-3-phospho-(1'-sn-glycerol) = an S-1,2-diacyl-sn-glyceryl-L-cysteinyl-[prolipoprotein] + sn-glycerol 1-phosphate + H(+) [RHEA:56712]
  Location: Cell membrane; Multi-pass membrane protein
  Evidence for the pathway: by sequence model
